EC 2.7.1.21: thymidine kinase (BRENDA) (part 2 of 8)
Reaction: ATP + thymidine = ADP + dTMP
Inhibitors (-) in Homo sapiens: 3'-(4-chlorobenzylamino)-3'-deoxy-beta-D-thymidine [Van Poecke 2011]; 3'-benzylamino-3'-deoxy-beta-D-thymidine [Van Poecke 2011]; 3'-[(3-trifluoromethyl-4-chloro)-benzylamino]-3'-deoxy-beta-D-thymidine [Van Poecke 2011]; 5-(3'-amino-3'-deoxy-beta-(E)-5-(2-bromovinyl)-2'-deoxyuridin-3'Nyl)-1-(4-chloro-3-trifluoromethylphenyl)-tetrazole [Van Poecke 2011]; 5-(3'-amino-3'-deoxy-beta-D-thymidin-3'N-yl)-1-(4-chloro-3-trifluoromethylphenyl)-tetrazole [Van Poecke 2011]; 5-(3'-amino-3'-deoxy-beta-D-thymidin-3'N-yl)-1-benzyl-tetrazole [Van Poecke 2011]; 5-benzylamino-(3'-deoxy-beta-D-thymidin-3'N-yl)-tetrazole [Van Poecke 2011]; 5-[(4-chloro-3-trifluoromethylphenyl)amino]-1-(3'-deoxy-beta-D-thymidin-3'N-yl)-tetrazole [Van Poecke 2011]; 5-[amino-(4-chloro-3-trifluoromethylphenyl)]-1-(3'-deoxy-beta-(E)-5-(2-bromovinyl)-2'-deoxyuridin-3'N-yl)-tetrazole [Van Poecke 2011]; N-(3'-deoxy-beta-D-thymidin-3'-yl)-N'-(4-chloro-3-trifluoromethylphenyl)-benzylguanidine [Van Poecke 2011]; N-(3'-deoxy-beta-D-thymidin-3'-yl)-N'-(4-chloro-3-trifluoromethylphenyl)-guanidine [Van Poecke 2011]; N-(3'-deoxy-beta-D-thymidin-3'-yl)-N'-(4-chloro-3-trifluoromethylphenyl)-isopropylguanidine [Van Poecke 2011]; N-methyl-4-[[[8-(5-methyl-2,4-dioxo-3,4-dihydropyrimidin-1(2H)-yl)octyl]oxy](diphenyl)methyl]benzamide [Van Poecke 2011]; 5-fluoro-2'-deoxyuridine (concentration dependent reduction of activity) [Sun 2020]; trifluridine (concentration dependent reduction of activity) [Sun 2020]
Ki in Homo sapiens: 0.002 mM for dCTP (pH 7.5, 37°C) [Cheng 1978]; 0.01 mM for dTTP (pH 7.5, 37°C) [Cheng 1978]; bisubstrate analogs with adenosine and thymidine joined at their 5' positions by polyphorphoryl linkages of varying lengths [Bone 1986]; 0.0085 mM for TTP (competitive to ATP, pH 7.4, 37°C) [Ellims 1981]; 0.0135 mM for TTP (competitive to thymidine, pH 7.4, 37°C) [Ellims 1981]; 0.63 mM for TMP (pH 7.4, 37°C) [Ellims 1981]; 6.5 mM for ADP (pH 7.4, 37°C) [Ellims 1981]; 0.00036 mM for dCTP (H121N mutant, pH 7.6, competitive with thymidine as substrate) [Wang 2003]; 0.00079 mM for dCTP (wild-type enzyme, pH 7.6, competitive with thymidine as substrate) [Wang 2003]; 0.00087 mM for dCTP (wild-type enzyme, pH 7.6, competitive with deoxycytidine as substrate) [Wang 2003]; 0.00089 mM for dTTP (H121N mutant, pH 7.6, competitive with thymidine as substrate) [Wang 2003]; 0.00089 mM for dCTP (H121N mutant, pH 7.6, competitive with deoxycytidine as substrate) [Wang 2003]; 0.002 mM for dTTP (wild-type enzyme, pH 7.6, competitive with thymidine as substrate) [Wang 2003]; 0.0025 mM for dTTP (wild-type and H121N mutant, pH 7.6, non-competitive with deoxycytidine as substrate) [Wang 2003]; 0.0036 mM for thymidine (H121N mutant, pH 7.6, competitive with deoxycytidine as substrate) [Wang 2003]; 0.004 mM for deoxycytidine (H121N mutant, pH 7.6, non-competitive with thymidine as substrate) [Wang 2003]; 0.0049 mM for thymidine (wild-type enzyme, pH 7.6, competitive with deoxycytidine as substrate) [Wang 2003]; 0.04 mM for deoxycytidine (wild-type enzyme, pH 7.6, non-competitive with thymidine as substrate) [Wang 2003]; 0.006 mM for thymidine [Wang 1999]; 0.63 mM for deoxycytidine [Wang 1999]; 0.0104 mM for 5-(E)-(2-bromovinyl)uridine (thymidine kinase 2, in 50 mM Tris/HCl, pH 8.0, 2.5 mM MgCl2, 10 mM dithiothreitol, 0.5 mM CHAPS, 3 mg/ml bovine serum albumin, at 37°C) [Van Poecke 2010]; 0.0014 mM for 3'-deoxy-3'-fluorothymidine (pH and temperature not specified in the publication) [Sun 2010b]; 0.0039 mM for 3'-azido-2',3'-dideoxy-3,4-dihydrothymidine (pH and temperature not specified in the publication) [Sun 2010b]
IC50 in Homo sapiens: 0.0012 mM for 5-[(E)-2-bromoethenyl]-2'-O-decanoyluridine (competitive with respect to 2'-deoxythymidine, IC50: 0.0012 mM) [Perez-Perez 2005]; 0.0013 mM for 5-(E)-(2-bromovinyl)-1-[(2Z)-4-(trityloxy)but-2-en-1-yl]-uracil (IC50: 0.0013 mM) [Perez-Perez 2005]; 0.0015 mM for 5-methyl-1-[(2Z)-4-(trityloxy)but-2-en-1-yl]pyrimidine-2,4(1H,3H)-dione (IC50: 0.0015 mM) [Perez-Perez 2005]; 0.0023 mM for 5-methyl-1-[(2Z)-4-(tritylamino)but-2-en-1-yl]pyrimidine-2,4(1H,3H)-dione (IC50: 0.0023 mM) [Perez-Perez 2005]; 0.0033 mM for 5-methyl-1-[4-(trityloxy)butyl]pyrimidine-2,4(1H,3H)-dione (IC50: 0.0033 mM) [Perez-Perez 2005]; 0.0035 mM for 1-[(2Z)-4-(dibenzylamino)but-2-en-1-yl]-5-methylpyrimidine-2,4(1H,3H)-dione (IC50: 0.0035 mM) [Perez-Perez 2005]; 0.0036 mM for 1-[3-hydroxy-4-(trityloxy)butyl]-5-methylpyrimidine-2,4(1H,3H)-dione (IC50: 0.0036 mM) [Perez-Perez 2005]; 0.0041 mM for 2-biphenyl-4-yl-N-[(2Z)-4-(5-methyl-2,4-dioxo-3,4-dihydropyrimidin-1(2H)-yl)but-2-en-1-yl]acetamide (IC50: 0.0041 mM) [Perez-Perez 2005]; 0.0046 mM for 5-iodo-1-[(2Z)-4-(trityloxy)but-2-en-1-yl]-uracil (IC50: 0.0046 mM) [Perez-Perez 2005]; 0.0046 mM for (2Z)-4-(5-methyl-2,4-dioxo-3,4-dihydropyrimidin-1(2H)-yl)but-2-en-1-yl diphenylacetate (IC50: 0.0046 mM) [Perez-Perez 2005]; 0.0046 mM for 3'-spiro-(4''-amino-1'',2''-oxathiole-2'',2''-dioxide)-5-methyluridine (inhibits phosphorylation of 2'-deoxythymidine, IC50: 0.0046 mM) [Perez-Perez 2005]; 0.006 mM for 5-[(E)-2-bromoethenyl]-2'-O-octanoyluridine (IC50: 0.006 mM) [Perez-Perez 2005]; 0.01 mM for 1-[(2Z)-4-(trityloxy)but-2-en-1-yl]-5,6-dihydrothymine (IC50: 0.01 mM) [Perez-Perez 2005]; 0.011 mM for (2Z)-4-(5-methyl-2,4-dioxo-3,4-dihydropyrimidin-1(2H)-yl)but-2-en-1-yl heptanoate (IC50: 0.011 mM) [Perez-Perez 2005]; 0.017 mM for 1-[2,3-dihydroxy-4-(trityloxy)butyl]-5-methylpyrimidine-2,4(1H,3H)-dione (IC50: 0.017 mM) [Perez-Perez 2005]; 0.019 mM for (2Z)-4-(5-methyl-2,4-dioxo-3,4-dihydropyrimidin-1(2H)-yl)but-2-en-1-yl dodecanoate (IC50: 0.019 mM) [Perez-Perez 2005]; 0.019 mM for 6-(5-methyl-2,4-dioxo-3,4-dihydropyrimidin-1(2H)-yl)-N-tritylhexanamide (IC50: 0.019 mM) [Perez-Perez 2005]; 0.02 mM for 5-ethyl-1-[(2Z)-4-(trityloxy)but-2-en-1-yl]-uracil (IC50: 0.02 mM) [Perez-Perez 2005]; 0.022 mM for 1-[(2Z)-4-(benzyloxy)but-2-en-1-yl]-5-methylpyrimidine-2,4(1H,3H)-dione (IC50: 0.022 mM) [Perez-Perez 2005]; 0.023 mM for 2-(4-chlorophenyl)-N-[(2Z)-4-(5-methyl-2,4-dioxo-3,4-dihydropyrimidin-1(2H)-yl)but-2-en-1-yl]acetamide (IC50: 0.023 mM) [Perez-Perez 2005]
IC50 in Homo sapiens: 0.025 mM for 5-methyl-1-[(2E)-4-(trityloxy)but-2-en-1-yl]pyrimidine-2,4(1H,3H)-dione (IC50: 0.025 mM) [Perez-Perez 2005]; 0.027 mM for N-[(2Z)-4-(5-methyl-2,4-dioxo-3,4-dihydropyrimidin-1(2H)-yl)but-2-en-1-yl]-2,2-diphenylacetamide (IC50: 0.027 mM) [Perez-Perez 2005]; 0.028 mM for (2Z)-4-(5-methyl-2,4-dioxo-3,4-dihydropyrimidin-1(2H)-yl)but-2-en-1-yl 3,3-dimethylbutanoate (IC50: 0.028 mM) [Perez-Perez 2005]; 0.028 mM for N-[(2Z)-4-(5-methyl-2,4-dioxo-3,4-dihydropyrimidin-1(2H)-yl)but-2-en-1-yl]-3-(trifluoromethyl)benzamide (IC50: 0.028 mM) [Perez-Perez 2005]; 0.03 mM for (2Z)-4-(5-methyl-2,4-dioxo-3,4-dihydropyrimidin-1(2H)-yl)but-2-en-1-yl benzoate (IC50: 0.03 mM) [Perez-Perez 2005]; 0.033 mM for N-[(2Z)-4-(5-methyl-2,4-dioxo-3,4-dihydropyrimidin-1(2H)-yl)but-2-en-1-yl]-9H-xanthene-9-carboxamide (IC50: 0.033 mM) [Perez-Perez 2005]; 0.038 mM for N-(diphenylmethyl)-6-(5-methyl-2,4-dioxo-3,4-dihydropyrimidin-1(2H)-yl)hexanamide (IC50: 0.038 mM) [Perez-Perez 2005]; 0.04 mM for (2Z)-4-(5-methyl-2,4-dioxo-3,4-dihydropyrimidin-1(2H)-yl)but-2-en-1-yl pivalate (IC50: 0.04 mM) [Perez-Perez 2005]; 0.057 mM for 1-[(2Z)-4-(benzylamino)but-2-en-1-yl]-5-methylpyrimidine-2,4(1H,3H)-dione (IC50: 0.057 mM) [Perez-Perez 2005]; 0.075 mM for N-[cyano(phenyl)methyl]-6-(5-methyl-2,4-dioxo-3,4-dihydropyrimidin-1(2H)-yl)hexanamide (IC50: 0.075 mM) [Perez-Perez 2005]; 0.1 mM for 5-(E)-(2-bromovinyl)-1-[(2Z)-4-(trityloxy)but-2-en-1-yl]-uracil (IC50: 0.1 mM) [Perez-Perez 2005]; 0.1 mM for 5-methyl-1-[(2Z)-4-(trityloxy)but-2-en-1-yl]pyrimidine-2,4(1H,3H)-dione (IC50: above 0.1 mM) [Perez-Perez 2005]; 0.173 mM for 1-[(2Z)-4-hydroxybut-2-en-1-yl]-5-methylpyrimidine-2,4(1H,3H)-dione (IC50: 0.173 mM) [Perez-Perez 2005]; 0.18 mM for 1-[(2Z)-4-(4-benzylpiperazin-1-yl)but-2-en-1-yl]-5-methylpyrimidine-2,4(1H,3H)-dione (IC50: 0.18 mM) [Perez-Perez 2005]; 0.194 mM for 4-(5-methyl-2,4-dioxo-3,4-dihydropyrimidin-1(2H)-yl)-N-[2-oxo-2-(tritylamino)ethyl]butanamide (IC50: 0.194 mM) [Perez-Perez 2005]; 0.208 mM for N-[cyano(phenyl)methyl]-4-(5-methyl-2,4-dioxo-3,4-dihydropyrimidin-1(2H)-yl)butanamide (IC50: 0.208 mM) [Perez-Perez 2005]; 0.238 mM for N-(diphenylmethyl)-4-(5-methyl-2,4-dioxo-3,4-dihydropyrimidin-1(2H)-yl)butanamide (IC50: 0.238 mM) [Perez-Perez 2005]; 0.265 mM for (4E)-N-(diphenylmethyl)-6-(5-methyl-2,4-dioxo-3,4-dihydropyrimidin-1(2H)-yl)hex-4-enamide (IC50: 0.265 mM) [Perez-Perez 2005]; 0.268 mM for N-(cyanomethyl)-6-(5-methyl-2,4-dioxo-3,4-dihydropyrimidin-1(2H)-yl)hexanamide (IC50: 0.268 mM) [Perez-Perez 2005]
IC50 in Homo sapiens: 0.287 mM for N-[2-[(diphenylmethyl)amino]-2-oxoethyl]-4-(5-methyl-2,4-dioxo-3,4-dihydropyrimidin-1(2H)-yl)butanamide (IC50: 0.287 mM) [Perez-Perez 2005]; 0.318 mM for N-(2-[[cyano(phenyl)methyl]amino]-2-oxoethyl)-4-(5-methyl-2,4-dioxo-3,4-dihydropyrimidin-1(2H)-yl)butanamide (IC50: 0.318 mM) [Perez-Perez 2005]; 0.353 mM for N-(2-cyanoethyl)-6-(5-methyl-2,4-dioxo-3,4-dihydropyrimidin-1(2H)-yl)hexanamide (IC50: 0.353 mM) [Perez-Perez 2005]; 0.371 mM for (4E)-N-[cyano(phenyl)methyl]-6-(5-methyl-2,4-dioxo-3,4-dihydropyrimidin-1(2H)-yl)hex-4-enamide (IC50: 0.371 mM) [Perez-Perez 2005]; 0.404 mM for 5-methyl-1-[4-(trityloxy)but-2-yn-1-yl]pyrimidine-2,4(1H,3H)-dione (IC50: 0.404 mM) [Perez-Perez 2005]; 0.44 mM for 4-(5-methyl-2,4-dioxo-3,4-dihydropyrimidin-1(2H)-yl)-N-tritylbutanamide (IC50: 0.44 mM) [Perez-Perez 2005]; 0.46 mM for N-(2-cyanoethyl)-4-(5-methyl-2,4-dioxo-3,4-dihydropyrimidin-1(2H)-yl)butanamide (IC50: 0.46 mM) [Perez-Perez 2005]; 0.468 mM for 5'-O-(4,4'-dimethoxytrityl)thymidine (IC50: 0.468 mM) [Perez-Perez 2005]; 0.484 mM for 5-methyl-1-[(2Z)-4-(trityloxy)but-2-en-1-yl]-cytosine (IC50: 0.484 mM) [Perez-Perez 2005]; 0.491 mM for 5-methyl-1-[(2Z)-4-(4-methylpiperazin-1-yl)but-2-en-1-yl]pyrimidine-2,4(1H,3H)-dione (IC50: 0.491 mM) [Perez-Perez 2005]; 0.5 mM for 1-[(2Z)-4-(dibenzylamino)but-2-en-1-yl]-5-methylpyrimidine-2,4(1H,3H)-dione (IC50: above 0.5 mM) [Perez-Perez 2005]; 0.5 mM for 5-methyl-1-[(2Z)-4-(tritylamino)but-2-en-1-yl]pyrimidine-2,4(1H,3H)-dione (IC50: above 0.5 mM) [Perez-Perez 2005]; 0.5 mM for 9-[(2Z)-4-(trityloxy)but-2-en-1-yl]-guanine (IC50: above 0.5 mM) [Perez-Perez 2005]; 0.5 mM for N3-methyl-1-[(2Z)-4-(trityloxy)but-2-en-1-yl]-thymine (IC50: above 0.5 mM) [Perez-Perez 2005]; 0.043 mM for (E)-5-(2-bromovinyl)-1-beta-D-(arabinofuranosyl)uracil [Perez-Perez 2008]; 0.285 mM for 1-beta-D-(arabinofuranosyl)thymine [Perez-Perez 2008]; 0.00015 mM for 1-[4-chloro-3-(trifluoromethyl)phenyl]-3-[(2S,5R)-2-(hydroxymethyl)-5-(5-methyl-2,4-dioxo-3,4-dihydropyrimidin-1(2H)-yl)tetrahydrofuran-3-yl]thiourea [Balzarini 2009]; 0.00042 mM for 1-[4-chloro-3-(trifluoromethyl)phenyl]-3-[(2S,5R)-2-(hydroxymethyl)-5-(5-methyl-2,4-dioxo-3,4-dihydropyrimidin-1(2H)-yl)tetrahydrofuran-3-yl]urea [Balzarini 2009]; 0.00043 mM for 3'-[([[4-(benzyloxy)phenyl]carbamothioyl]amino)methyl]-3'-deoxythymidine [Balzarini 2009]; 0.00047 mM for 3'-[([[4-chloro-3-(trifluoromethyl)phenyl]carbamothioyl]amino)methyl]-3'-deoxythymidine [Balzarini 2009]; 0.00064 mM for 3'-deoxy-3'-([[(3,4-dichlorophenyl)carbamothioyl]amino]methyl)thymidine [Balzarini 2009]
IC50 in Homo sapiens: 0.0012 mM for 3'-([[(4-chlorophenyl)carbamothioyl]amino]methyl)-3'-deoxythymidine [Balzarini 2009]; 0.0012 mM for 3'-deoxy-3'-([[(4-methylphenyl)carbamothioyl]amino]methyl)thymidine [Balzarini 2009]; 0.0031 mM for 3'-deoxy-3'-([[(4-methoxyphenyl)carbamothioyl]amino]methyl)thymidine [Balzarini 2009]; 0.031 mM for 5'-deoxy-5'-[(tricyclo[3.3.1.13,7]dec-1-ylcarbamothioyl)amino]thymidine [Balzarini 2009]; 0.038 mM for 1-[4-chloro-3-(trifluoromethyl)phenyl]-3-[[(2R,3S,5S)-3-hydroxy-5-(5-methyl-2,4-dioxo-3,4-dihydropyrimidin-1(2H)-yl)tetrahydrofuran-2-yl]methyl]thiourea [Balzarini 2009]; 0.041 mM for 1-(3,4-dichlorobenzyl)-3-[[(2R,3S,5S)-3-hydroxy-5-(5-methyl-2,4-dioxo-3,4-dihydropyrimidin-1(2H)-yl)tetrahydrofuran-2-yl]methyl]thiourea [Balzarini 2009]; 0.057 mM for 1-(3,4-dichlorophenyl)-3-[[(2R,3S,5S)-3-hydroxy-5-(5-methyl-2,4-dioxo-3,4-dihydropyrimidin-1(2H)-yl)tetrahydrofuran-2-yl]methyl]thiourea [Balzarini 2009]; 0.099 mM for 1-benzyl-3-[[(2R,3S,5S)-3-hydroxy-5-(5-methyl-2,4-dioxo-3,4-dihydropyrimidin-1(2H)-yl)tetrahydrofuran-2-yl]methyl]thiourea [Balzarini 2009]; 0.11 mM for 5'-deoxy-5'-[[(diphenylmethyl)carbamothioyl]amino]thymidine [Balzarini 2009]; 0.405 mM for 1-[[(2R,3S,5S)-3-hydroxy-5-(5-methyl-2,4-dioxo-3,4-dihydropyrimidin-1(2H)-yl)tetrahydrofuran-2-yl]methyl]-3-phenylthiourea [Balzarini 2009]; 0.003 mM for 3'-azido-3'-deoxythymidine (in 50 mM Tris/HCl pH 7.6, 5 mM MgCl2, at 37°C) [Lin 2010]; 0.044 mM for 3'-(4-(4-fluorophenyl)-1,2,3-triazole-1-yl)-3'-deoxythymidine (in 50 mM Tris/HCl pH 7.6, 5 mM MgCl2, at 37°C) [Lin 2010]; 0.053 mM for 3'-(4-(2-pyridine)-1,2,3-triazole-1-yl)-3'-deoxythymidine (in 50 mM Tris/HCl pH 7.6, 5 mM MgCl2, at 37°C) [Lin 2010]; 0.06 mM for 3'-(4-(2-phenyl-ethyl)-1,2,3-triazole-1-yl)-3'-deoxythymidine (in 50 mM Tris/HCl pH 7.6, 5 mM MgCl2, at 37°C) [Lin 2010]; 0.078 mM for 3'-(4-benzyl-1,2,3-triazol-1-yl)-3'-deoxythymidine (in 50 mM Tris/HCl pH 7.6, 5 mM MgCl2, at 37°C) [Lin 2010]; 0.086 mM for 3'-(4-pentyl-1,2,3-triazol-1-yl)-3'-deoxythymidine (in 50 mM Tris/HCl pH 7.6, 5 mM MgCl2, at 37°C) [Lin 2010]; 0.099 mM for 3'-(4-phenyl-1,2,3-triazol-1-yl)-3'-deoxythymidine (in 50 mM Tris/HCl pH 7.6, 5 mM MgCl2, at 37°C) [Lin 2010]; 0.105 mM for 3'-(4-(3-chloro-propyl)-1,2,3-triazol-1-yl)-3'-deoxythymidine (in 50 mM Tris/HCl pH 7.6, 5 mM MgCl2, at 37°C) [Lin 2010]; 0.114 mM for 3'-(4-tert-butyl-1,2,3-triazol-1-yl)-3'-deoxythymidine (in 50 mM Tris/HCl pH 7.6, 5 mM MgCl2, at 37°C) [Lin 2010]; 0.311 mM for 3'-(4-propyl-1,2,3-triazol-1-yl)-3'-deoxythymidine (in 50 mM Tris/HCl pH 7.6, 5 mM MgCl2, at 37°C) [Lin 2010]
IC50 in Homo sapiens: 0.000036 mM for 3'-(4-chlorophenyl-1,2,3-triazol-1-yl)-3'-deoxy-beta-(E)-5-(2-bromovinyl)-2'-deoxyuridine (thymidine kinase 2, in 50 mM Tris/HCl, pH 8.0, 2.5 mM MgCl2, 10 mM dithiothreitol, 0.5 mM CHAPS, 3 mg/ml bovine serum albumin, at 37°C) [Van Poecke 2010]; 0.000042 mM for 3'-deoxy-3'-(4-(3,4-dichlorophenyl)-1,2,3-triazol-1-yl)-beta-D-thymidine (thymidine kinase 2, in 50 mM Tris/HCl, pH 8.0, 2.5 mM MgCl2, 10 mM dithiothreitol, 0.5 mM CHAPS, 3 mg/ml bovine serum albumin, at 37°C) [Van Poecke 2010]; 0.000046 mM for 3'-(4-chlorophenyl-1,2,3-triazol-1-yl)-3'-deoxy-beta-D-thymidine (thymidine kinase 2, in 50 mM Tris/HCl, pH 8.0, 2.5 mM MgCl2, 10 mM dithiothreitol, 0.5 mM CHAPS, 3 mg/ml bovine serum albumin, at 37°C) [Van Poecke 2010]; 0.00015 mM for 3'-([[4-chloro-3-(trifluoromethyl)phenyl]carbamothioyl]amino)-2',3'-dideoxy-3,4-dihydrothymidine (thymidine kinase 2, in 50 mM Tris/HCl, pH 8.0, 2.5 mM MgCl2, 10 mM dithiothreitol, 0.5 mM CHAPS, 3 mg/ml bovine serum albumin, at 37°C) [Van Poecke 2010]; 0.00015 mM for 3'-(4-cyclopentylmethyl-1,2,3-triazol-1-yl)-3'-deoxy-beta-D-thymidine (thymidine kinase 2, in 50 mM Tris/HCl, pH 8.0, 2.5 mM MgCl2, 10 mM dithiothreitol, 0.5 mM CHAPS, 3 mg/ml bovine serum albumin, at 37°C) [Van Poecke 2010]; 0.00023 mM for 3'-(4-butyl-1,2,3-triazol-1-yl)-3'-deoxy-beta-D-thymidine (thymidine kinase 2, in 50 mM Tris/HCl, pH 8.0, 2.5 mM MgCl2, 10 mM dithiothreitol, 0.5 mM CHAPS, 3 mg/ml bovine serum albumin, at 37°C) [Van Poecke 2010]; 0.00025 mM for 3'-deoxy-3'-(4-phenyl-1,2,3-triazol-1-yl)-beta-(E)-5-(2-bromovinyl)-2'-deoxyuridine (thymidine kinase 2, in 50 mM Tris/HCl, pH 8.0, 2.5 mM MgCl2, 10 mM dithiothreitol, 0.5 mM CHAPS, 3 mg/ml bovine serum albumin, at 37°C) [Van Poecke 2010]; 0.0003 mM for 3'-(4-benzyl-1,2,3-triazol-1-yl)-3'-deoxy-beta-D-thymidine (thymidine kinase 2, in 50 mM Tris/HCl, pH 8.0, 2.5 mM MgCl2, 10 mM dithiothreitol, 0.5 mM CHAPS, 3 mg/ml bovine serum albumin, at 37°C) [Van Poecke 2010]; 0.00032 mM for 3'-deoxy-3'-(4-phenyl-1,2,3-triazol-1-yl)-beta-D-thymidine (thymidine kinase 2, in 50 mM Tris/HCl, pH 8.0, 2.5 mM MgCl2, 10 mM dithiothreitol, 0.5 mM CHAPS, 3 mg/ml bovine serum albumin, at 37°C) [Van Poecke 2010]; 0.0011 mM for 3'-deoxy-3'-(5-phenyl-1,2,3-triazol-1-yl)-beta-D-thymidine (thymidine kinase 2, in 50 mM Tris/HCl, pH 8.0, 2.5 mM MgCl2, 10 mM dithiothreitol, 0.5 mM CHAPS, 3 mg/ml bovine serum albumin, at 37°C) [Van Poecke 2010]; 0.0013 mM for 3'-deoxy-3'-(4-pyridin-2-yl-1,2,3-triazol-1-yl)-beta-D-thymidine (thymidine kinase 2, in 50 mM Tris/HCl, pH 8.0, 2.5 mM MgCl2, 10 mM dithiothreitol, 0.5 mM CHAPS, 3 mg/ml bovine serum albumin, at 37°C) [Van Poecke 2010]
IC50 in Homo sapiens: 0.0015 mM for 1-[(Z)-4-(triphenylmethoxy)-2-butenyl]thymine (thymidine kinase 2, in 50 mM Tris/HCl, pH 8.0, 2.5 mM MgCl2, 10 mM dithiothreitol, 0.5 mM CHAPS, 3 mg/ml bovine serum albumin, at 37°C) [Van Poecke 2010]; 0.004 mM for 3'-(5-(4-chlorophenyl)-1,2,3-triazol-1-yl)-3'-deoxy-beta-D-thymidine (thymidine kinase 2, in 50 mM Tris/HCl, pH 8.0, 2.5 mM MgCl2, 10 mM dithiothreitol, 0.5 mM CHAPS, 3 mg/ml bovine serum albumin, at 37°C) [Van Poecke 2010]; 0.0047 mM for 3'-(1,2,3-triazol-1-yl)-3'-deoxy-beta-D-thymidine (thymidine kinase 2, in 50 mM Tris/HCl, pH 8.0, 2.5 mM MgCl2, 10 mM dithiothreitol, 0.5 mM CHAPS, 3 mg/ml bovine serum albumin, at 37°C) [Van Poecke 2010]; 0.5 mM for 1-(3'-deoxy-5'-O-triphenylmethyl-beta-D-thymidin-3'-yl)-3-(4-chloro-3-(trifluoromethyl)-phenyl)-thiourea (IC50 above 0.5 mM, thymidine kinase 2, in 50 mM Tris/HCl, pH 8.0, 2.5 mM MgCl2, 10 mM dithiothreitol, 0.5 mM CHAPS, 3 mg/ml bovine serum albumin, at 37°C) [Van Poecke 2010]; 0.000014 mM for 5-(3'-amino-3'-deoxy-beta-(E)-5-(2-bromovinyl)-2'-deoxyuridin-3'Nyl)-1-(4-chloro-3-trifluoromethylphenyl)-tetrazole (thymidine kinase 2, in 50 mM Tris/HCl, pH 8.0, 2.5 mM MgCl2, 10 mM dithiothreitol, 0.5 mM CHAPS, 3 mg/ml obvine serum albumin, at 37°C) [Van Poecke 2011]; 0.000035 mM for 5-(3'-amino-3'-deoxy-beta-D-thymidin-3'N-yl)-1-(4-chloro-3-trifluoromethylphenyl)-tetrazole (thymidine kinase 2, in 50 mM Tris/HCl, pH 8.0, 2.5 mM MgCl2, 10 mM dithiothreitol, 0.5 mM CHAPS, 3 mg/ml obvine serum albumin, at 37°C) [Van Poecke 2011]; 0.000036 mM for 3'-([[4-chloro-3-(trifluoromethyl)phenyl]carbamothioyl]amino)-2',3'-dideoxy-3,4-dihydrothymidine (thymidine kinase 2, in 50 mM Tris/HCl, pH 8.0, 2.5 mM MgCl2, 10 mM dithiothreitol, 0.5 mM CHAPS, 3 mg/ml obvine serum albumin, at 37°C) [Van Poecke 2011]; 0.000046 mM for N-methyl-4-[[[8-(5-methyl-2,4-dioxo-3,4-dihydropyrimidin-1(2H)-yl)octyl]oxy](diphenyl)methyl]benzamide (thymidine kinase 2, in 50 mM Tris/HCl, pH 8.0, 2.5 mM MgCl2, 10 mM dithiothreitol, 0.5 mM CHAPS, 3 mg/ml obvine serum albumin, at 37°C) [Van Poecke 2011]; 0.00015 mM for 5-[(E)-2-bromoethenyl]-2'-O-octanoyluridine (thymidine kinase 2, in 50 mM Tris/HCl, pH 8.0, 2.5 mM MgCl2, 10 mM dithiothreitol, 0.5 mM CHAPS, 3 mg/ml obvine serum albumin, at 37°C) [Van Poecke 2011]; 0.00033 mM for 3'-[(3-trifluoromethyl-4-chloro)-benzylamino]-3'-deoxy-beta-D-thymidine (thymidine kinase 2, in 50 mM Tris/HCl, pH 8.0, 2.5 mM MgCl2, 10 mM dithiothreitol, 0.5 mM CHAPS, 3 mg/ml obvine serum albumin, at 37°C) [Van Poecke 2011]
IC50 in Homo sapiens: 0.0004 mM for 5-[amino-(4-chloro-3-trifluoromethylphenyl)]-1-(3'-deoxy-beta-(E)-5-(2-bromovinyl)-2'-deoxyuridin-3'N-yl)-tetrazole (thymidine kinase 2, in 50 mM Tris/HCl, pH 8.0, 2.5 mM MgCl2, 10 mM dithiothreitol, 0.5 mM CHAPS, 3 mg/ml obvine serum albumin, at 37°C) [Van Poecke 2011]; 0.00043 mM for N-(3'-deoxy-beta-D-thymidin-3'-yl)-N'-(4-chloro-3-trifluoromethylphenyl)-guanidine (thymidine kinase 2, in 50 mM Tris/HCl, pH 8.0, 2.5 mM MgCl2, 10 mM dithiothreitol, 0.5 mM CHAPS, 3 mg/ml obvine serum albumin, at 37°C) [Van Poecke 2011]; 0.00058 mM for N-(3'-deoxy-beta-D-thymidin-3'-yl)-N'-(4-chloro-3-trifluoromethylphenyl)-isopropylguanidine (thymidine kinase 2, in 50 mM Tris/HCl, pH 8.0, 2.5 mM MgCl2, 10 mM dithiothreitol, 0.5 mM CHAPS, 3 mg/ml obvine serum albumin, at 37°C) [Van Poecke 2011]; 0.00059 mM for 5-[(4-chloro-3-trifluoromethylphenyl)amino]-1-(3'-deoxy-beta-D-thymidin-3'N-yl)-tetrazole (thymidine kinase 2, in 50 mM Tris/HCl, pH 8.0, 2.5 mM MgCl2, 10 mM dithiothreitol, 0.5 mM CHAPS, 3 mg/ml obvine serum albumin, at 37°C) [Van Poecke 2011]; 0.0009 mM for 5-(3'-amino-3'-deoxy-beta-D-thymidin-3'N-yl)-1-benzyl-tetrazole (thymidine kinase 2, in 50 mM Tris/HCl, pH 8.0, 2.5 mM MgCl2, 10 mM dithiothreitol, 0.5 mM CHAPS, 3 mg/ml obvine serum albumin, at 37°C) [Van Poecke 2011]; 0.0013 mM for N-(3'-deoxy-beta-D-thymidin-3'-yl)-N'-(4-chloro-3-trifluoromethylphenyl)-benzylguanidine (thymidine kinase 2, in 50 mM Tris/HCl, pH 8.0, 2.5 mM MgCl2, 10 mM dithiothreitol, 0.5 mM CHAPS, 3 mg/ml obvine serum albumin, at 37°C) [Van Poecke 2011]; 0.0026 mM for 5-benzylamino-(3'-deoxy-beta-D-thymidin-3'N-yl)-tetrazole (thymidine kinase 2, in 50 mM Tris/HCl, pH 8.0, 2.5 mM MgCl2, 10 mM dithiothreitol, 0.5 mM CHAPS, 3 mg/ml obvine serum albumin, at 37°C) [Van Poecke 2011]; 0.0033 mM for 3'-(4-chlorobenzylamino)-3'-deoxy-beta-D-thymidine (thymidine kinase 2, in 50 mM Tris/HCl, pH 8.0, 2.5 mM MgCl2, 10 mM dithiothreitol, 0.5 mM CHAPS, 3 mg/ml obvine serum albumin, at 37°C) [Van Poecke 2011]; 0.0046 mM for 3'-benzylamino-3'-deoxy-beta-D-thymidine (thymidine kinase 2, in 50 mM Tris/HCl, pH 8.0, 2.5 mM MgCl2, 10 mM dithiothreitol, 0.5 mM CHAPS, 3 mg/ml obvine serum albumin, at 37°C) [Van Poecke 2011]
KM in Homo sapiens: 0.0026 mM for thymidine (cytoplasmic enzyme, pH 7.5, 37°C) [Cheng 1978]; 0.003 mM for deoxycytidine (mitochondrial enzyme, pH 7.5, 37°C) [Cheng 1978]; 0.005-0.0052 mM for thymidine (mitochondrial enzyme, pH 7.5, 37°C) [Cheng 1978]; 0.1 mM for ATP (mitochondrial enzyme, pH 7.5, 37°C) [Cheng 1978]; 0.0026 mM for thymidine (mitochondrial enzyme, pH 7.5, 37°C) [Bone 1986]; 0.01 mM for thymidine (cytosolic enzyme, pH 7.5, 37°C) [Bone 1986]; 0.07 mM for ATP (cytosolic enzyme, pH 7.5, 37°C) [Bone 1986]; 0.11 mM for ATP (mitochondrial enzyme, pH 7.5, 37°C) [Bone 1986]; 0.003 mM for thymidine (pH 7.4) [Gan 1983]; 0.005 mM for thymidine (pH 7.4, 37°C) [Ellims 1981]; 0.006 mM for deoxycytidine (pH 7.4, 37°C) [Ellims 1981]; 0.09 mM for ATP (pH 7.4, 37°C) [Ellims 1981]; 0.15 mM for CTP (pH 7.4, 37°C) [Ellims 1981]; 0.26 mM for UTP (pH 7.4, 37°C) [Ellims 1981]; 0.3 mM for GTP (pH 7.4, 37°C) [Ellims 1981]; 0.0057 mM for thymidine (H121N mutant, pH 7.6) [Wang 2003]; 0.011 mM for deoxycytidine (wild-type and H121N mutant, pH 7.6) [Wang 2003]; 0.013 mM for thymidine (wild-type, pH 7.6) [Wang 2003]; 0.018 mM for thymidine (I212 mutant, pH 7.6) [Wang 2003]; 0.025 mM for ATP (wild-type, thymidine as substrate, pH 7.6) [Wang 2003]; 0.037 mM for ATP (wild-type, deoxycytidine as substrate, pH 7.6) [Wang 2003]; 0.059 mM for ATP (I212 mutant, deoxycytidine as substrate, pH 7.6) [Wang 2003]; 0.08 mM for ATP (H121N mutant, thymidine as substrate, pH 7.6) [Wang 2003]; 0.095 mM for ATP (I212 mutant, thymidine as substrate, pH 7.6) [Wang 2003]; 0.162 mM for ATP (H121N mutant, deoxycytidine as substrate, pH 7.6) [Wang 2003]; 0.568 mM for deoxycytidine (I212 mutant, pH 7.6) [Wang 2003]; 0.0005 mM for thymidine (pH 8) [Berenstein 2000]; 0.029 mM for difluorodeoxyuridine [Wang 1999]; 0.066 mM for difluorodeoxycytidine [Wang 1999]; 0.00054 mM for thymidine (pH 8.0, 37°C, recombinant wild-type enzyme) [Li 2004]; 0.00596 mM for thymidine (pH 8.0, 37°C, recombinant mutant S13D) [Li 2004]; kinetics [Barroso 2003]; 0.0047 mM for ATP (dimeric enzyme, pH 7.5, 25°C) [Barroso 2003]; 0.0109 mM for ATP (tetrameric enzyme, pH 7.5, 25°C) [Barroso 2003]; 0.018 mM for 2'-deoxycytidine (tetrameric enzyme, pH 7.5, 25°C) [Barroso 2003]; 0.025 mM for 2'-deoxycytidine (dimeric enzyme, pH 7.5, 25°C) [Barroso 2003]; 0.05 mM for 2'-deoxythymidine (tetrameric enzyme, pH 7.5, 25°C) [Barroso 2003]; 0.054 mM for 2'-deoxythymidine (dimeric enzyme, pH 7.5, 25°C) [Barroso 2003]; steady-state kinetics, kinetics of conformational changes induced by ligand binding [Barroso 2005]
KM in Homo sapiens: 0.0028 mM for ATP (dNTP-free recombinant dimeric enzyme, pH 7.5, 25°C) [Barroso 2005]; 0.0028 mM for ATP (ATP in form of MgATP2-) [Barroso 2005]; 0.004 mM for 2'-deoxycytidine (dNTP-free recombinant dimeric enzyme, pH 7.5, 25°C) [Barroso 2005]; 0.0049 mM for 2'-deoxycytidine (dNTP-free recombinant tetrameric enzyme, pH 7.5, 25°C) [Barroso 2005]; 0.0058 mM for 2'-deoxythymidine (dNTP-free recombinant dimeric enzyme, pH 7.5, 25°C) [Barroso 2005]; 0.0059 mM for ATP (dNTP-free recombinant tetrameric enzyme, pH 7.5, 25°C) [Barroso 2005]; 0.0059 mM for ATP (ATP in form of MgATP2-) [Barroso 2005]; 0.0065 mM for 2'-deoxythymidine (dNTP-free recombinant tetrameric enzyme, pH 7.5, 25°C) [Barroso 2005]; kinetics of wild-type and mutant enzymes in absence or presence of ATP, overview [Frederiksen 2004]; 0.0003 mM for thymidine (pH 7.5, recombinant mutant V106H, in absence of ATP) [Frederiksen 2004]; 0.0003 mM for thymidine (pH 7.5, recombinant mutants V106A and V106G, in presence of ATP) [Frederiksen 2004]; 0.0004 mM for thymidine (pH 7.5, recombinant mutants V106L and V106G, in absence of ATP) [Frederiksen 2004]; 0.0004 mM for thymidine (pH 7.5, recombinant mutants V106L, V106H and V106T, in presence of ATP) [Frederiksen 2004]; 0.0006 mM for thymidine (pH 7.5, recombinant mutant V106M, in absence or presence of ATP) [Frederiksen 2004]; 0.0006 mM for thymidine (pH 7.5, recombinant wild-type enzyme, in presence of ATP) [Frederiksen 2004]; 0.0007 mM for thymidine (pH 7.5, recombinant mutant V106K, in absence of ATP) [Frederiksen 2004]; 0.0008 mM for thymidine (pH 7.5, recombinant mutant V106Q, in absence or presence of ATP) [Frederiksen 2004]; 0.0009 mM for thymidine (pH 7.5, recombinant mutant V106I, in presence of ATP) [Frederiksen 2004]; 0.0012 mM for thymidine (pH 7.5, recombinant mutant V106K, in presence of ATP) [Frederiksen 2004]; 0.0127 mM for thymidine (pH 7.5, recombinant mutant V106A, in absence of ATP) [Frederiksen 2004]; 0.0271 mM for thymidine (pH 7.5, recombinant wild-type enzyme, in absence of ATP) [Frederiksen 2004]; 0.0294 mM for thymidine (pH 7.5, recombinant mutant V106I, in absence of ATP) [Frederiksen 2004]; 0.043 mM for thymidine (pH 7.5, recombinant mutant V106T, in absence of ATP) [Frederiksen 2004]; 0.0039 mM for thymidine (thymidine kinase-2 mutant enzyme I59Y, in 50 mM Tris/HCl, pH 8.0, 2.5 mM MgCl2, 10 mM dithiothreitol, 0.5 mM CHAPS, 3 mg/ml bovine serum albumin, at 37°C) [Balzarini 2009]; 0.0043 mM for thymidine (wild type thymidine kinase-2, in 50 mM Tris/HCl, pH 8.0, 2.5 mM MgCl2, 10 mM dithiothreitol, 0.5 mM CHAPS, 3 mg/ml bovine serum albumin, at 37°C) [Balzarini 2009]
KM in Homo sapiens: 0.0051 mM for thymidine (thymidine kinase-2 mutant enzyme I59V, in 50 mM Tris/HCl, pH 8.0, 2.5 mM MgCl2, 10 mM dithiothreitol, 0.5 mM CHAPS, 3 mg/ml bovine serum albumin, at 37°C) [Balzarini 2009]; 0.0056 mM for thymidine (thymidine kinase-2 mutant enzyme I59L, in 50 mM Tris/HCl, pH 8.0, 2.5 mM MgCl2, 10 mM dithiothreitol, 0.5 mM CHAPS, 3 mg/ml bovine serum albumin, at 37°C) [Balzarini 2009]; 0.006 mM for thymidine (thymidine kinase-2 mutant enzyme I59H, in 50 mM Tris/HCl, pH 8.0, 2.5 mM MgCl2, 10 mM dithiothreitol, 0.5 mM CHAPS, 3 mg/ml bovine serum albumin, at 37°C) [Balzarini 2009]; 0.0049 mM for thymidine (in 25 mM Tris-HCl (pH 7.6), 5 mM MgCl2, 125 mM KCl, 10 mM dithiothreitol, and 0.5 mg/ml bovine serum albumin, at 37°C) [Agarwal 2013]; 0.0174 mM for 3-[1(2)-closo-1,7-carboranylbutyltetrazol-5-yl]thymidine (in 25 mM Tris-HCl (pH 7.6), 5 mM MgCl2, 125 mM KCl, 10 mM dithiothreitol, and 0.5 mg/ml bovine serum albumin, at 37°C) [Agarwal 2013]; 0.0318 mM for 3-[1(2)-closo-1,7-carboranylethyltetrazol-5-ylmethyl]thymidine (in 25 mM Tris-HCl (pH 7.6), 5 mM MgCl2, 125 mM KCl, 10 mM dithiothreitol, and 0.5 mg/ml bovine serum albumin, at 37°C) [Agarwal 2013]; 0.0356 mM for 3-[1(2)-closo-1,7-carboranylethyltetrazol-5-yl]thymidine (in 25 mM Tris-HCl (pH 7.6), 5 mM MgCl2, 125 mM KCl, 10 mM dithiothreitol, and 0.5 mg/ml bovine serum albumin, at 37°C) [Agarwal 2013]; 0.0373 mM for 3-[1(2)-propyltetrazol-5-ylmethyl]thymidine (in 25 mM Tris-HCl (pH 7.6), 5 mM MgCl2, 125 mM KCl, 10 mM dithiothreitol, and 0.5 mg/ml bovine serum albumin, at 37°C) [Agarwal 2013]; 0.0552 mM for 3-[1(2)-closo-1,7-carboranylpropyltetrazol-5-ylmethyl]thymidine (in 25 mM Tris-HCl (pH 7.6), 5 mM MgCl2, 125 mM KCl, 10 mM dithiothreitol, and 0.5 mg/ml bovine serum albumin, at 37°C) [Agarwal 2013]; 0.0552 mM for 3-[1(2)-propyltetrazol-5-yl]thymidine (in 25 mM Tris-HCl (pH 7.6), 5 mM MgCl2, 125 mM KCl, 10 mM dithiothreitol, and 0.5 mg/ml bovine serum albumin, at 37°C) [Agarwal 2013]; 0.0563 mM for 3-[1(2)-closo-1,7-carboranylbutyltetrazol-5-ylmethyl]thymidine (in 25 mM Tris-HCl (pH 7.6), 5 mM MgCl2, 125 mM KCl, 10 mM dithiothreitol, and 0.5 mg/ml bovine serum albumin, at 37°C) [Agarwal 2013]; 0.0799 mM for 3-[1(2)-closo-1,7-carboranylpropyltetrazol-5-yl]thymidine (in 25 mM Tris-HCl (pH 7.6), 5 mM MgCl2, 125 mM KCl, 10 mM dithiothreitol, and 0.5 mg/ml bovine serum albumin, at 37°C) [Agarwal 2013]; 0.00043 mM for 3'-azido-3'-deoxythymidine (mutant enzyme T163S, in 50 mM Tris-HCl, pH 7.5, 10 mM dithiothreitol, 2.5 mM MgCl2, 0.5 mM CHAPS, 3 mM NaF, 0.5 mg/ml bovine serum albumin and 2.5 mM ATP, temperature not specified in the publication) [Skovgaard 2012]
KM in Homo sapiens: 0.00052 mM for 3'-azido-3'-deoxythymidine (wild type enzyme, in 50 mM Tris-HCl, pH 7.5, 10 mM dithiothreitol, 2.5 mM MgCl2, 0.5 mM CHAPS, 3 mM NaF, 0.5 mg/ml bovine serum albumin and 2.5 mM ATP, temperature not specified in the publication) [Skovgaard 2012]; 0.0014 mM for thymidine (wild type enzyme, in 50 mM Tris-HCl, pH 7.5, 10 mM dithiothreitol, 2.5 mM MgCl2, 0.5 mM CHAPS, 3 mM NaF, 0.5 mg/ml bovine serum albumin and 2.5 mM ATP, temperature not specified in the publication) [Skovgaard 2012]; 0.033 mM for 3'-azido-3'-deoxythymidine (mutant enzyme L124A, in 50 mM Tris-HCl, pH 7.5, 10 mM dithiothreitol, 2.5 mM MgCl2, 0.5 mM CHAPS, 3 mM NaF, 0.5 mg/ml bovine serum albumin and 2.5 mM ATP, temperature not specified in the publication) [Skovgaard 2012]; 0.036 mM for thymidine (mutant enzyme L124A, in 50 mM Tris-HCl, pH 7.5, 10 mM dithiothreitol, 2.5 mM MgCl2, 0.5 mM CHAPS, 3 mM NaF, 0.5 mg/ml bovine serum albumin and 2.5 mM ATP, temperature not specified in the publication) [Skovgaard 2012]; 0.059 mM for thymidine (mutant enzyme T163S, in 50 mM Tris-HCl, pH 7.5, 10 mM dithiothreitol, 2.5 mM MgCl2, 0.5 mM CHAPS, 3 mM NaF, 0.5 mg/ml bovine serum albumin and 2.5 mM ATP, temperature not specified in the publication) [Skovgaard 2012]; 0.204 mM for 3'-azido-3'-deoxythymidine (mutant enzyme M28A, in 50 mM Tris-HCl, pH 7.5, 10 mM dithiothreitol, 2.5 mM MgCl2, 0.5 mM CHAPS, 3 mM NaF, 0.5 mg/ml bovine serum albumin and 2.5 mM ATP, temperature not specified in the publication) [Skovgaard 2012]; 0.254 mM for 3'-azido-3'-deoxythymidine (mutant enzyme M28I, in 50 mM Tris-HCl, pH 7.5, 10 mM dithiothreitol, 2.5 mM MgCl2, 0.5 mM CHAPS, 3 mM NaF, 0.5 mg/ml bovine serum albumin and 2.5 mM ATP, temperature not specified in the publication) [Skovgaard 2012]; 0.317 mM for thymidine (mutant enzyme M28A, in 50 mM Tris-HCl, pH 7.5, 10 mM dithiothreitol, 2.5 mM MgCl2, 0.5 mM CHAPS, 3 mM NaF, 0.5 mg/ml bovine serum albumin and 2.5 mM ATP, temperature not specified in the publication) [Skovgaard 2012]; 0.349 mM for thymidine (mutant enzyme M28I, in 50 mM Tris-HCl, pH 7.5, 10 mM dithiothreitol, 2.5 mM MgCl2, 0.5 mM CHAPS, 3 mM NaF, 0.5 mg/ml bovine serum albumin and 2.5 mM ATP, temperature not specified in the publication) [Skovgaard 2012]; 0.0005 mM for thymidine (in the presence of 2.5 mM ATP, in 50 mM Tris/HCl (pH 8.0), 2.5 mM MgCl2, 10 mM dithiothreitol, 0.5 mM CHAPS, 3 mg/ml bovine serum albumin, temperature not specified in the publication) [Mutahir 2013]; 0.016 mM for thymidine (in the absence of ATP, in 50 mM Tris/HCl (pH 8.0), 2.5 mM MgCl2, 10 mM dithiothreitol, 0.5 mM CHAPS, 3 mg/ml bovine serum albumin, temperature not specified in the publication) [Mutahir 2013]

References:
[Cheng 1978] Cheng, Y.C. Thymidine kinase from blast cells of myelocytic leukemia (1978), Methods Enzymol., 51, 365-371.
[Bone 1986] Bone, R.; Cheng, Y.C.; Wolfenden, R. Inhibition of thymidine kinase by P1-(adenosine-5)-P5-(thymidine-5)-pentaphosphate (1986), J. Biol. Chem., 261, 5731-5735.
[Gan 1983] Gan, T.E.; Brumley, J.L.; van der Weyden, M.B. Human thymidine kinase. Purification and properties of the cytosolic enzyme of placenta (1983), J. Biol. Chem., 258, 7000-7004.
[Ellims 1981] Ellims, P.H.; van der Weyden, M.B. Kinetic mechanism and inhibition of human liver thymidine kinase (1981), Biochim. Biophys. Acta, 660, 238-242.
[Wang 2003] Wang, L.; Saada, A.; Eriksson, S. Kinetic properties of mutant human thymidine kinase 2 suggest a mechanism for mitochondrial DNA depletion myopathy (2003), J. Biol. Chem., 278, 6963-6968.
[Berenstein 2000] Berenstein, D.; Christensen, J.F.; Kristensen, T.; Hofbauer, R.; Munch-Petersen, B. Valine, not methionine, is amino acid 106 in human cytosolic thymidine kinase (TK1). Impact on oligomerization, stability, and kinetic properties (2000), J. Biol. Chem., 275, 32187-32192.
[Wang 1999] Wang, L.; Munch-Petersen, B.; Herrstrom Sjoberg, A.; Hellman, U.; Bergman, T.; Jornvall, H.; Eriksson, S. Human thymidine kinase 2: molecular cloning and characterisation of the enzyme activity with antiviral and cytostatic nucleoside substrates (1999), FEBS Lett., 443, 170-174.
[Li 2004] Li, C.L.; Lu, C.Y.; Ke, P.Y.; Chang, Z.F. Perturbation of ATP-induced tetramerization of human cytosolic thymidine kinase by substitution of serine-13 with aspartic acid at the mitotic phosphorylation site (2004), Biochem. Biophys. Res. Commun., 313, 587-593.
[Barroso 2003] Barroso, J.F.; Elholm, M.; Flatmark, T. Tight binding of deoxyribonucleotide triphosphates to human thymidine kinase 2 expressed in Escherichia coli. Purification and partial characterization of its dimeric and tetrameric forms (2003), Biochemistry, 42, 15158-15169.
[Barroso 2005] Barroso, J.F.; Carvalho, R.N.; Flatmark, T. Kinetic analysis and ligand-induced conformational changes in dimeric and tetrameric forms of human thymidine kinase 2 (2005), Biochemistry, 44, 4886-4896.
[Frederiksen 2004] Frederiksen, H.; Berenstein, D.; Munch-Petersen, B. Effect of valine 106 on structure-function relation of cytosolic human thymidine kinase. Kinetic properties and oligomerization pattern of nine substitution mutants of V106 (2004), Eur. J. Biochem., 271, 2248-2256.
[Perez-Perez 2005] Perez-Perez, M.J.; Hernandez, A.I.; Priego, E.M.; Rodriguez-Barrios, F.; Gago, F.; Camarasa, M.J.; Balzarini, J. Mitochondrial thymidine kinase inhibitors (2005), Curr. Top. Med. Chem., 5, 1205-1219.
[Perez-Perez 2008] Perez-Perez, M.J.; Priego, E.M.; Hernandez, A.I.; Familiar, O.; Camarasa, M.J.; Negri, A.; Gago, F.; Balzarini, J. Structure, physiological role, and specific inhibitors of human thymidine kinase 2 (TK2): present and future (2008), Med. Res. Rev., 28, 797-820.
[Balzarini 2009] Balzarini, J.; Van Daele, I.; Negri, A.; Solaroli, N.; Karlsson, A.; Liekens, S.; Gago, F.; Van Calenbergh, S. Human mitochondrial thymidine kinase is selectively inhibited by 3-thiourea derivatives of beta-thymidine: identification of residues crucial for both inhibition and catalytic activity (2009), Mol. Pharmacol., 75, 1127-1136.
[Lin 2010] Lin, J.; Roy, V.; Wang, L.; You, L.; Agrofoglio, L.A.; Deville-Bonne, D.; McBrayer, T.R.; Coats, S.J.; Schinazi, R.F.; Eriksson, S. 3-(1,2,3-Triazol-1-yl)-3-deoxythymidine analogs as substrates for human and Ureaplasma parvum thymidine kinase for structure-activity investigations (2010), Bioorg. Med. Chem., 18, 3261-3269.
[Agarwal 2013] Agarwal, H.K.; McElroy, C.A.; Sjuvarsson, E.; Eriksson, S.; Darby, M.V.; Tjarks, W. Synthesis of N3-substituted carboranyl thymidine bioconjugates and their evaluation as substrates of recombinant human thymidine kinase 1 (2013), Eur. J. Med. Chem., 60, 456-468.
[Skovgaard 2012] Skovgaard, T.; Uhlin, U.; Munch-Petersen, B. Comparative active-site mutation study of human and Caenorhabditis elegans thymidine kinase 1 (2012), FEBS J., 279, 1777-1787.
[Mutahir 2013] Mutahir, Z.; Clausen, A.R.; Andersson, K.M.; Wisen, S.M.; Munch-Petersen, B.; Piskur, J. Thymidine kinase 1 regulatory fine-tuning through tetramer formation (2013), FEBS J., 280, 1531-1541.
[Van Poecke 2010] Van Poecke, S.; Negri, A.; Gago, F.; Van Daele, I.; Solaroli, N.; Karlsson, A.; Balzarini, J.; Van Calenbergh, S. 3-[4-Aryl-(1,2,3-triazol-1-yl)]-3-deoxythymidine analogues as potent and selective inhibitors of human mitochondrial thymidine kinase (2010), J. Med. Chem., 53, 2902-2912.
[Sun 2010b] Sun, R.; Eriksson, S.; Wang, L. Identification and characterization of mitochondrial factors modulating thymidine kinase 2 activity (2010), Nucleosides Nucleotides Nucleic Acids, 29, 382-385.
[Van Poecke 2011] Van Poecke, S.; Negri, A.; Janssens, J.; Solaroli, N.; Karlsson, A.; Gago, F.; Balzarini, J.; Van Calenbergh, S. Synthesis, modeling and evaluation of 3-(1-aryl-1H-tetrazol-5-ylamino)-substituted 3-deoxythymidine derivatives as potent and selective human mitochondrial thymidine kinase inhibitors (2011), Org. Biomol. Chem., 9, 892-901.
[Sun 2020] Sun, R.; Eriksson, S.; Wang, L. The expression and activity of thymidine kinase 1 and deoxycytidine kinase are modulated by hydrogen peroxide and nucleoside analogs (2020), Nucleosides Nucleotides Nucleic Acids, 39, 1347-1358 .